L-serine biosynthesis in Photobacterium profundum (strain SS9)

Class: Amino-acid biosynthesis

Sub-pathway: L-serine from 3-phospho-D-glycerate
Step 2 of 3: Phosphoserine aminotransferase, gene serC (PBPRA2455), UniProt Q6LPD9, EC 2.6.1.52
  O-phospho-L-serine + 2-oxoglutarate = 3-phosphooxypyruvate + L-glutamate [RHEA:14329]
  4-(phosphooxy)-L-threonine + 2-oxoglutarate = (R)-3-hydroxy-2-oxo-4-phosphooxybutanoate + L-glutamate [RHEA:16573]
  Cofactors: pyridoxal 5'-phosphate
  Location: Cytoplasm
  Function: Catalyzes the reversible conversion of 3-phosphohydroxypyruvate to phosphoserine and of 3-hydroxy-2-oxo-4-phosphonooxybutanoate to phosphohydroxythreonine.
  Evidence for the pathway: by sequence model
